Curated chemical-gene interactions, Comparative Toxicogenomics Database
Organism: Homo sapiens

Interactions in context:
- the compound inhibits the reaction [IYD protein results in increased metabolism of Monoiodotyrosine] (PMID 33352258)

Compound: Sodium Tetradecyl Sulfate (MeSH D012981)
